NLRC4 gene regulates inflammatory reaction and immune response of DCs in septic shock by mediating the NLR pathway
NLRC4 gene silencing-dependent blockade of NOD-like receptor pathway inhibits inflammation, reduces proliferation and increases apoptosis of dendritic cells in mice with septic shock. Shi-Sheng Wang, et al. Aging (Albany NY). 2021 Jan 15;13(1):1440-1457. PMC7835030, F7

NLRC4 gene regulates inflammatory reaction and immune response of DCs in septic shock by mediating the NLR pathway. NLRC4 is the receptor of the NLR pathway. Activated NF-κB pathway induces inflammatory reaction with secretion of inflammatory factors: IL-1β, TNF-α and IL-6 outside cells, as well as increases in CD80, CD86 and MHC II on the cytomembrane, thus activating DC immune response. Importantly, siRNA-mediated silencing of NLRC4 blocks the NLR signaling pathway to inhibit DC maturation and immune response, which alleviates the lung tissue injury of mice induced by septic shock.

Candidate Homo sapiens genes, from OCR of the figure and alias matching: CD80, NOD1, NOD2, CD86, NLRC4, IL1B
Candidate Mus musculus genes, from OCR of the figure and alias matching: Cd80, Nod1, Nod2, Cd86, Nlrc4
